Organism: Methanococcus maripaludis (strain C5 / ATCC BAA-1333)

Sub-pathway: S-adenosylmethioninamine from S-adenosyl-L-methionine
Step 1 of 1: S-adenosylmethionine decarboxylase proenzyme, gene speH (MmarC5_1826), UniProt A4G0Y9, EC 4.1.1.50
  S-adenosyl-L-methionine + H(+) = S-adenosyl 3-(methylsulfanyl)propylamine + CO2 [RHEA:15981]
  Cofactors: pyruvate
  Function: Catalyzes the decarboxylation of S-adenosylmethionine to S-adenosylmethioninamine (dcAdoMet), the propylamine donor required for the synthesis of the polyamines spermine and spermidine from the diamine putrescine.
  Evidence for the pathway: by sequence model

Pathway: S-adenosylmethioninamine biosynthesis (amine and polyamine biosynthesis) in Methanococcus maripaludis (strain C5 / ATCC BAA-1333).
